N-acetylaspartate
Salmo salar, Comparative Toxicogenomics Database, MeSH C000179

Effects on cell and tissue processes:
- [Glyphosate results in decreased regulation of cellular metabolic process] which results in decreased abundance of N-acetylaspartate, in Hepatocytes (PMID 35429611)
